Bibenzyls
Homo sapiens, Comparative Toxicogenomics Database, MeSH D001632

Interactions in context:
- 1,3-dihydro-1-(1-((4-(6-phenyl-1H-imidazo(4,5-g)quinoxalin-7-yl)phenyl)methyl)-4-piperidinyl)-2H-benzimidazol-2-one inhibits the reaction [Bibenzyls inhibits the reaction [Rotenone results in decreased phosphorylation of AKT1 protein]] (PMID 28245986)
- Bibenzyls inhibits the reaction [Rotenone results in decreased phosphorylation of AKT1 protein] (PMID 28245986)
- PARK7 protein affects the reaction [Bibenzyls inhibits the reaction [Rotenone results in decreased phosphorylation of AKT1 protein]] (PMID 28245986)
- 1,3-dihydro-1-(1-((4-(6-phenyl-1H-imidazo(4,5-g)quinoxalin-7-yl)phenyl)methyl)-4-piperidinyl)-2H-benzimidazol-2-one inhibits the reaction [Bibenzyls inhibits the reaction [Rotenone results in decreased phosphorylation of GSK3B protein]] (PMID 28245986)
- Bibenzyls inhibits the reaction [Rotenone results in decreased phosphorylation of GSK3B protein] (PMID 28245986)
- PARK7 protein affects the reaction [Bibenzyls inhibits the reaction [Rotenone results in decreased phosphorylation of GSK3B protein]] (PMID 28245986)
- [Rotenone co-treated with Bibenzyls] results in increased expression of HMOX1 protein (PMID 28245986)
- 1,3-dihydro-1-(1-((4-(6-phenyl-1H-imidazo(4,5-g)quinoxalin-7-yl)phenyl)methyl)-4-piperidinyl)-2H-benzimidazol-2-one affects the reaction [Bibenzyls promotes the reaction [Rotenone affects the localization of NFE2L2 protein]] (PMID 28245986)
- Bibenzyls promotes the reaction [Rotenone affects the localization of NFE2L2 protein] (PMID 28245986)
- PARK7 protein affects the reaction [Bibenzyls promotes the reaction [Rotenone affects the localization of NFE2L2 protein]] (PMID 28245986)
- [Rotenone co-treated with Bibenzyls] results in increased expression of NFE2L2 protein (PMID 28245986)
- Bibenzyls inhibits the reaction [Rotenone results in decreased expression of PARK7 protein] (PMID 28245986)

Effects on cell and tissue processes:
- Bibenzyls inhibits the reaction [Rotenone results in decreased cell population proliferation], in Neurons, Cell Line, Tumor (PMID 28245986)
- Bibenzyls inhibits the reaction [Rotenone results in increased cellular response to DNA damage stimulus], in Neurons, Cell Line, Tumor (PMID 28245986)
- Bibenzyls inhibits the reaction [Rotenone results in decreased glutathione biosynthetic process], in Neurons, Cell Line, Tumor (PMID 28245986)
- Bibenzyls inhibits the reaction [Rotenone results in increased lipid catabolic process], in Neurons, Cell Line, Tumor (PMID 28245986)
- Bibenzyls inhibits the reaction [Rotenone results in decreased membrane organization], in Neurons, Cell Line, Tumor (PMID 28245986)
- Bibenzyls inhibits the reaction [Rotenone results in increased reactive oxygen species biosynthetic process], in Neurons, Cell Line, Tumor (PMID 28245986)
